Relations of Homo sapiens GALNT11 in Comparative Toxicogenomics Database, through Pathway Commons
Gene-to-gene relations here were derived automatically, often by joining two papers through a shared chemical. They need not mean that one gene acts on the other.

GALNT11 has its expression controlled by INS [PMID 28628672]; PPARA [PMID 19710929].
GALNT11 is affected by 2-methylcholine [PMID 21179406]; 3-isobutyl-1-methyl-7H-xanthine [PMID 28628672]; Lactic Acid [PMID 30851411]; aflatoxin B1 [PMID 30157460]; benzo[a]pyrene [PMID 21632981, 27901495, 30157460]; bisphenol F [PMID 28628672]; butanal [PMID 26079696]; cisplatin [PMID 27392435]; cyclosporin A [PMID 20106945, 25562108]; dexamethasone [PMID 28628672]; disodium selenite [PMID 18175754]; doxorubicin [PMID 29803840]; enzalutamide [PMID 30940724]; fluoxetine [PMID 37386098]; indometacin [PMID 28628672]; isobutanol [PMID 29432896]; lead(0) [PMID 28903495]; menadione [PMID 20044591]; methyl methanesulfonate [PMID 23649840]; nickel dichloride [PMID 17312168]; ochratoxin A [PMID 29098329]; paracetamol [PMID 22230336, 33387578]; perfluorononanoic acid [PMID 32588087]; phenobarbital [PMID 19159669]; pirinixic acid [PMID 19710929].
GALNT11 is affected by quercetin [PMID 21632981]; sodium arsenite [PMID 34032870]; valproic acid [PMID 25979313]; zoledronic acid [PMID 24714768].